MNXR201639: reaction in the MetaNetX namespace

Reaction: H(+) + nicotinamide + N(2)-(ADP-D-ribosyl)-2'-deoxyguanosine = 2'-deoxyguanosine + NAD(+)
Mass and charge balanced.
Compounds:
- H(+) (MNXM1; mnx:PROTON), H, charge 1, SMILES [H+]
- nicotinamide (MNXM216; chebi:17154), C6H6N2O, charge 0, SMILES NC(=O)C1=CC=CN=C1
- N(2)-(ADP-D-ribosyl)-2'-deoxyguanosine (MNXM746810; chebi:142715), C25H32N10O17P2, charge -2, SMILES NC1=NC=NC2=C1N=CN2[C@@H]1O[C@H](COP(=O)([O-])OP(=O)([O-])OC[C@H]2OC(NC3=NC4=C(N=CN4[C@H]4C[C@H](O)[C@@H](CO)O4)C(=O)N3)[C@H](O)[C@@H]2O)[C@@H](O)[C@H]1O
- 2'-deoxyguanosine (MNXM647; chebi:17172), C10H13N5O4, charge 0, SMILES NC1=NC2=C(N=CN2[C@H]2C[C@H](O)[C@@H](CO)O2)C(=O)N1
- NAD(+) (MNXM8; chebi:57540), C21H26N7O14P2, charge -1, SMILES NC(=O)C1=CC=C[N+]([C@@H]2O[C@H](COP(=O)([O-])OP(=O)([O-])OC[C@H]3O[C@@H](N4C=NC5=C4N=CN=C5N)[C@H](O)[C@@H]3O)[C@@H](O)[C@H]2O)=C1

The same reaction in each source database:
- Rhea 71879: 2'-deoxyguanosine + NAD(+) = N(2)-(ADP-D-ribosyl)-2'-deoxyguanosine + nicotinamide + H(+)
